Organism: Clostridium nexile DSM 1787
Source: RegPrecise 3
Regulator type: Transcription factor
Regulation mode: repressor
Size: 1 genes in 1 operons
Method: comparative genomics reconstruction; positions are relative to the first gene's start codon

Regulated operons:
- cadA. Sites: AATATGGTTATATGAACATATG at -51 (score 5.1); CATATGAACAATCACTCATATG at -35 (score 5.7). Genes: cadA (CLONEX_04065): Lead, cadmium, zinc and mercury transporting ATPase (EC 3.6.3.3) (EC 3.6.3.5); Copper-translocating P-type ATPase (EC 3.6.3.4).

Regulon: CzrA regulon
Biological process: Zinc resistance; Nickel resistance; Copper resistance; Cobalt resistance; Cadmium resistance
Effector: Zinc ion, (Zn2+); Silver ion, (Ag+); Nickel ion, (Ni2+); Copper ion, (Cu2+); Cobalt ion, (Co2+); Cadmium, ion (Cd2+)
Regulator family: ArsR
Regulator locus tag: CLONEX_04063
Regulog: CzrA - Clostridia-3
